# Gemfibrozil
KEGG compound C07020

Properties:
* Formula: C15H22O3
* Exact mass: 250.1569
* Mol weight: 250.33

Pathways:
* Chemical carcinogenesis - receptor activation (map05207)

Comment:
* Same as: D00334

Cross-references:
* CAS: 25812-30-0
* PubChem: 9232
* PDB-CCD: 4TX[PDBj]
